Pathway figure: Steroidogenesis pathway inclusive of the 16 hormones we screened using the described LC-MS/MS assays
Paper: Characterization of circulating steroid hormone profiles in the bottlenose dolphin (Tursiops truncatus) by liquid chromatography–tandem mass spectrometry (LC–MS/MS). Thomas M. Galligan, et al. Gen Comp Endocrinol. 2018 Jul 1;263:80-91. PMC6668333, F1

Caption: Steroidogenesis pathway inclusive of the 16 hormones we screened using the described LC-MS/MS assays. Hormones are grouped by class per the key. Arrows indicate metabolic relationships.
